Reaction: NAD(P) + 4alpha-formylzymosterol + 2 H2O = NAD(P)H + O2 + 4alpha-hydroxymethylzymosterol
Not balanced or not checked.
Compounds:
- NAD(P) (MNXM137; metacycM:NAD-P-OR-NOP), C21H25N7O14P2*, charge -1, SMILES [*]O[C@@H]1[C@H](O)[C@@H](COP(=O)([O-])OP(=O)([O-])OC[C@H]2O[C@@H]([N+]3=CC=CC(C(N)=O)=C3)[C@H](O)[C@@H]2O)O[C@H]1N1C=NC2=C(N)N=CN=C21
- 4alpha-formylzymosterol (MNXM739479; chebi:146131), C28H44O2, charge 0, SMILES CC(C)=CCC[C@@H](C)[C@H]1CC[C@H]2C3=C(CC[C@]12C)[C@@]1(C)CC[C@H](O)[C@@H](C=O)[C@@H]1CC3
- H2O (WATER; mnx:WATER), H2O, charge 0, SMILES [H]O[H]
- NAD(P)H (MNXM162231; metacycM:NADH-P-OR-NOP), C21H26N7O14P2*, charge -2, SMILES [*]O[C@@H]1[C@H](O)[C@@H](COP(=O)([O-])OP(=O)([O-])OC[C@H]2O[C@@H](N3C=CCC(C(N)=O)=C3)[C@H](O)[C@@H]2O)O[C@H]1N1C=NC2=C1N=CN=C2N
- O2 (MNXM735438; chebi:15379), O2, charge 0, SMILES O=O
- 4alpha-hydroxymethylzymosterol (MNXM741158; chebi:146130), C28H46O2, charge 0, SMILES CC(C)=CCC[C@@H](C)[C@H]1CC[C@H]2C3=C(CC[C@]12C)[C@@]1(C)CC[C@H](O)[C@@H](CO)[C@@H]1CC3

The same reaction in each source database:
- ModelSEED: O2 + H+ + 4alpha-hydroxymethyl-5alpha-cholesta-8,24-dien-3beta-ol + NADH-P-OR-NOP = 2 H2O + 4alpha-formyl-5alpha-cholesta-8,24-dien-3beta-ol + NAD-P-OR-NOP

Names: RXN66-316.c; RXN66-316.e; RXN66-316.r
EC numbers: 1.14.13.72 (Transferred entry: 1.14.18.9)
Source identifiers: ModelSEED rxn26941, ModelSEED rxn26944, ModelSEED rxn26947
MetaNetX MNXR177929
